Organism: Pseudomonas aeruginosa PAO1
Location: Cytoplasmic
Specific function: GTP binding

Gene Ontology
Function: GTP binding

Protein: probable GTP-binding protein (PA4943); also called hflX